Hras1: innate immunity interactions
Curated in InnateDB. Organism: Mus musculus.

Bcl2 physically interacts with Hras1 (physical interaction). coimmunoprecipitation, T cell, lymphoid cell line, PMID 10490827
Complex of 3 interactors (physical association). anti bait coimmunoprecipitation, macrophage, bone marrow-derived macrophage, PMID 25267792
IKZF3 physically interacts with Hras1 (physical interaction). gst pull down, PMID 10369681
Pik3cd physically interacts with Hras1 (physical interaction). two hybrid, PMID 9235916
RIN1 physically interacts with Hras1 (physical interaction). affinity chromatography technology, PMID 11784866
Tiam1 physically interacts with Hras1 (physical interaction). coimmunoprecipitation, lymphocyte, bone marrow cell line, PMID 12134164
Tlr9 physically interacts with Hras1 (physical interaction). coimmunoprecipitation, macrophage, ascites, PMID 12867418